Curated chemical-gene interactions, Comparative Toxicogenomics Database (part 5 of 14)
Organism: Mus musculus

- [the compound co-treated with Dexamethasone co-treated with INS1 protein] results in increased expression of FASN protein (PMID 25559859, 27475717, 30248417)
- Acrylamide promotes the reaction [[the compound co-treated with Dexamethasone co-treated with INS1 protein] results in increased expression of FASN protein] (PMID 30409764)
- andrographolide inhibits the reaction [[the compound co-treated with Dexamethasone co-treated with INS1 protein] results in increased expression of FASN mRNA] (PMID 27475717)
- andrographolide inhibits the reaction [[the compound co-treated with Dexamethasone co-treated with INS1 protein] results in increased expression of FASN protein] (PMID 27475717)
- [bisphenol A co-treated with the compound co-treated with Dexamethasone co-treated with INS protein] results in increased expression of FASN mRNA (PMID 30665118)
- [bisphenol A metabolite co-treated with the compound co-treated with Dexamethasone co-treated with INS protein] results in increased expression of FASN mRNA (PMID 30665118)
- boric acid inhibits the reaction [[Dexamethasone co-treated with the compound co-treated with INS protein] results in increased expression of FASN mRNA] (PMID 28285642)
- [Dexamethasone co-treated with the compound co-treated with INS protein] results in increased expression of FASN mRNA (PMID 28285642)
- [INS1 protein co-treated with Dexamethasone co-treated with the compound] results in increased expression of FASN protein (PMID 30446312)
- [Quercetin co-treated with Dexamethasone co-treated with the compound co-treated with INS1 protein] results in decreased expression of FASN protein (PMID 18586010)
- rotenoisin A inhibits the reaction [[INS1 protein co-treated with Dexamethasone co-treated with the compound] results in increased expression of FASN protein] (PMID 30446312)
- Silybin inhibits the reaction [[the compound co-treated with Dexamethasone co-treated with INS1 protein] results in increased expression of FASN protein] (PMID 25559859)
- sodium pentaborate inhibits the reaction [[Dexamethasone co-treated with the compound co-treated with INS protein] results in increased expression of FASN mRNA] (PMID 28285642)
- [Dexamethasone co-treated with Rosiglitazone co-treated with the compound co-treated with INS1 protein] results in decreased expression of FBN2 mRNA (PMID 16054899)
- Tetrachlorodibenzodioxin inhibits the reaction [[Dexamethasone co-treated with Rosiglitazone co-treated with the compound co-treated with INS1 protein] results in decreased expression of FBN2 mRNA] (PMID 16054899)
- [Dexamethasone co-treated with Rosiglitazone co-treated with the compound co-treated with INS1 protein] results in decreased expression of FDPS mRNA (PMID 16054899)
- [Dexamethasone co-treated with Rosiglitazone co-treated with the compound co-treated with INS1 protein] results in increased expression of FDX1 mRNA (PMID 16054899)
- boric acid promotes the reaction [[Dexamethasone co-treated with the compound co-treated with INS protein] results in increased expression of FGF2 protein] (PMID 28285642)
- [Dexamethasone co-treated with the compound co-treated with INS protein] results in increased expression of FGF2 protein (PMID 28285642)
- sodium pentaborate promotes the reaction [[Dexamethasone co-treated with the compound co-treated with INS protein] results in increased expression of FGF2 protein] (PMID 28285642)
- [INS protein co-treated with Dexamethasone co-treated with the compound] results in increased expression of FGF21 mRNA (PMID 31009676)
- [INS protein co-treated with Dexamethasone co-treated with the compound] results in increased secretion of FGF21 protein (PMID 31009676)
- [Dexamethasone co-treated with Rosiglitazone co-treated with the compound co-treated with INS1 protein] results in decreased expression of FGF7 mRNA (PMID 16054899)
- Tetrachlorodibenzodioxin inhibits the reaction [[Dexamethasone co-treated with Rosiglitazone co-treated with the compound co-treated with INS1 protein] results in decreased expression of FGF7 mRNA] (PMID 16054899)
- [INS protein co-treated with Dexamethasone co-treated with the compound] results in increased expression of FGFR1 mRNA (PMID 31009676)
- [Dexamethasone co-treated with Rosiglitazone co-treated with the compound co-treated with INS1 protein] results in increased expression of FGFR2 mRNA (PMID 16054899)
- [INS protein co-treated with Dexamethasone co-treated with the compound] results in increased expression of FGFR2 mRNA (PMID 31009676)
- Tetrachlorodibenzodioxin inhibits the reaction [[Dexamethasone co-treated with Rosiglitazone co-treated with the compound co-treated with INS1 protein] results in increased expression of FGFR2 mRNA] (PMID 16054899)
- [INS protein co-treated with Dexamethasone co-treated with the compound] results in increased expression of FGFR3 mRNA (PMID 31009676)
- [INS protein co-treated with Dexamethasone co-treated with the compound] results in increased expression of FGFR4 mRNA (PMID 31009676)
- [Dexamethasone co-treated with Rosiglitazone co-treated with the compound co-treated with INS1 protein] results in increased expression of FKBP5 mRNA (PMID 16054899)
- [Dexamethasone co-treated with Rosiglitazone co-treated with the compound co-treated with INS1 protein] results in increased expression of FMO1 mRNA (PMID 16054899)
- [Dexamethasone co-treated with Rosiglitazone co-treated with the compound co-treated with INS1 protein] results in increased expression of FMO3 mRNA (PMID 16054899)
- Tetrachlorodibenzodioxin inhibits the reaction [[Dexamethasone co-treated with Rosiglitazone co-treated with the compound co-treated with INS1 protein] results in increased expression of FMO3 mRNA] (PMID 16054899)
- [Palmitic Acid co-treated with the compound co-treated with Dexamethasone co-treated with INS1 protein] results in decreased expression of FOXL2 mRNA (PMID 34968464)
- Palmitic Acid promotes the reaction [[sodium arsenite co-treated with the compound co-treated with Dexamethasone co-treated with INS1 protein] results in decreased expression of FOXL2 mRNA] (PMID 34968464)
- [sodium arsenite co-treated with the compound co-treated with Dexamethasone co-treated with INS1 protein] results in decreased expression of FOXL2 mRNA (PMID 34968464)
- sodium arsenite promotes the reaction [[Palmitic Acid co-treated with the compound co-treated with Dexamethasone co-treated with INS1 protein] results in decreased expression of FOXL2 mRNA] (PMID 34968464)
- [Palmitic Acid co-treated with the compound co-treated with Dexamethasone co-treated with INS1 protein] results in decreased expression of FOXO1 mRNA (PMID 34968464)
- [sodium arsenite co-treated with the compound co-treated with Dexamethasone co-treated with INS1 protein] results in decreased expression of FOXO1 mRNA (PMID 34968464)
- [sodium arsenite co-treated with Palmitic Acid co-treated with the compound co-treated with Dexamethasone co-treated with INS1 protein] results in decreased expression of FOXO1 mRNA (PMID 34968464)
- [Dexamethasone co-treated with Rosiglitazone co-treated with the compound co-treated with INS1 protein] results in decreased expression of FSCN1 mRNA (PMID 16054899)
- [Dexamethasone co-treated with Rosiglitazone co-treated with the compound co-treated with INS1 protein] results in decreased expression of FZD2 mRNA (PMID 16054899)
- Tetrachlorodibenzodioxin inhibits the reaction [[Dexamethasone co-treated with Rosiglitazone co-treated with the compound co-treated with INS1 protein] results in decreased expression of FZD2 mRNA] (PMID 16054899)
- [Dexamethasone co-treated with Rosiglitazone co-treated with the compound co-treated with INS1 protein] results in increased expression of GADD45G mRNA (PMID 16054899)
- Tetrachlorodibenzodioxin inhibits the reaction [[Dexamethasone co-treated with Rosiglitazone co-treated with the compound co-treated with INS1 protein] results in increased expression of GADD45G mRNA] (PMID 16054899)
- [Dexamethasone co-treated with Rosiglitazone co-treated with the compound co-treated with INS1 protein] results in decreased expression of GALK1 mRNA (PMID 16054899)
- [Dexamethasone co-treated with Rosiglitazone co-treated with the compound co-treated with INS1 protein] results in decreased expression of GAS2 mRNA (PMID 16054899)
- boric acid inhibits the reaction [[Dexamethasone co-treated with the compound co-treated with INS protein] results in increased expression of GAS6 protein] (PMID 28285642)
- [Dexamethasone co-treated with the compound co-treated with INS protein] results in increased expression of GAS6 protein (PMID 28285642)
- [Dexamethasone co-treated with Rosiglitazone co-treated with the compound co-treated with INS1 protein] results in increased expression of GAS6 mRNA (PMID 16054899)
- sodium pentaborate inhibits the reaction [[Dexamethasone co-treated with the compound co-treated with INS protein] results in increased expression of GAS6 protein] (PMID 28285642)
- [Dexamethasone co-treated with Rosiglitazone co-treated with the compound co-treated with INS1 protein] results in decreased expression of GBP2 mRNA (PMID 16054899)
- [Dexamethasone co-treated with Rosiglitazone co-treated with the compound co-treated with INS1 protein] results in increased expression of GCLC mRNA (PMID 16054899)
- [INS protein co-treated with Dexamethasone co-treated with the compound co-treated with Rosiglitazone co-treated with Indomethacin] results in increased expression of GCLC mRNA (PMID 33412187)
- Tetrachlorodibenzodioxin inhibits the reaction [[Dexamethasone co-treated with Rosiglitazone co-treated with the compound co-treated with INS1 protein] results in increased expression of GCLC mRNA] (PMID 16054899)
- [INS protein co-treated with Dexamethasone co-treated with the compound co-treated with Rosiglitazone co-treated with Indomethacin] results in increased expression of GCLM mRNA (PMID 33412187)
- GHRL protein inhibits the reaction [[INS protein co-treated with the compound co-treated with Dexamethasone] results in increased expression of PPARG mRNA] (PMID 32171850)
- [INS protein co-treated with the compound co-treated with Dexamethasone] affects the susceptibility to GHRL protein (PMID 32171850)
- [[INS protein co-treated with the compound co-treated with Dexamethasone] affects the susceptibility to GHRL protein] which results in increased secretion of IL6 protein (PMID 32171850)
- [the compound co-treated with Dexamethasone co-treated with INS1 protein] results in increased expression of GK mRNA (PMID 23428407)
- [Dexamethasone co-treated with Rosiglitazone co-treated with the compound co-treated with INS1 protein] results in increased expression of GLNS-PS1 mRNA (PMID 16054899)
- [Dexamethasone co-treated with Rosiglitazone co-treated with the compound co-treated with INS1 protein] results in decreased expression of GNAI2 mRNA (PMID 16054899)
- [Dexamethasone co-treated with Rosiglitazone co-treated with the compound co-treated with INS1 protein] results in increased expression of GPAM mRNA (PMID 16054899)
- Tetrachlorodibenzodioxin inhibits the reaction [[Dexamethasone co-treated with Rosiglitazone co-treated with the compound co-treated with INS1 protein] results in increased expression of GPAM mRNA] (PMID 16054899)
- [the compound co-treated with Dexamethasone co-treated with INS1 protein] results in increased expression of GPAT3 mRNA (PMID 23428407)
- [Dexamethasone co-treated with Rosiglitazone co-treated with the compound co-treated with INS1 protein] results in decreased expression of GPC1 mRNA (PMID 16054899)
- benzamide promotes the reaction [[INS1 protein co-treated with Dexamethasone co-treated with the compound] results in increased activity of GPD1 protein] (PMID 2523799)
- [INS1 protein co-treated with Dexamethasone co-treated with the compound] results in increased activity of GPD1 protein (PMID 2523799)
- [INS1 protein co-treated with Dexamethasone co-treated with the compound] results in increased expression of GPD1 protein (PMID 11101056)
- Ritonavir promotes the reaction [[INS1 protein co-treated with Dexamethasone co-treated with the compound] results in increased expression of GPD1 protein] (PMID 11101056)
- [the compound co-treated with Dexamethasone co-treated with INS protein] results in increased expression of GSDME mRNA (PMID 24848799)
- 14-deoxy-11,12-didehydroandrographolide inhibits the reaction [[the compound co-treated with Dexamethasone co-treated with INS1 protein] results in increased phosphorylation of GSK3B protein] (PMID 30248417)
- [the compound co-treated with Dexamethasone co-treated with INS1 protein] results in increased phosphorylation of GSK3B protein (PMID 27475717, 30248417)
- andrographolide inhibits the reaction [[the compound co-treated with Dexamethasone co-treated with INS1 protein] results in increased phosphorylation of GSK3B protein] (PMID 27475717)
- [bisphenol A co-treated with the compound co-treated with Dexamethasone co-treated with INS protein] results in decreased expression of GSK3B mRNA (PMID 30665118)
- [bisphenol A co-treated with the compound co-treated with Dexamethasone co-treated with INS protein] results in increased phosphorylation of GSK3B protein (PMID 30665118)
- [Dexamethasone co-treated with Rosiglitazone co-treated with the compound co-treated with INS1 protein] results in decreased expression of GSTA4 mRNA (PMID 16054899)
- [Dexamethasone co-treated with Rosiglitazone co-treated with the compound co-treated with INS1 protein] results in decreased expression of GSTT1 mRNA (PMID 16054899)
- [Dexamethasone co-treated with Rosiglitazone co-treated with the compound co-treated with INS1 protein] results in increased expression of GUCY1B1 mRNA (PMID 16054899)
- [the compound co-treated with Dexamethasone co-treated with INS1 protein] results in increased expression of HADH mRNA (PMID 23428407)
- [the compound co-treated with Dexamethasone co-treated with INS1 protein] results in increased expression of HADHA mRNA (PMID 23428407)
- [the compound co-treated with Dexamethasone co-treated with INS1 protein] results in increased expression of HADHB mRNA (PMID 23428407)
- [the compound co-treated with Dexamethasone co-treated with INS protein] results in increased expression of HADHB mRNA (PMID 24848799)
- [INS1 protein co-treated with Dexamethasone co-treated with the compound] inhibits the reaction [TGFB1 protein results in increased expression of HDAC2 protein] (PMID 27396813)
- [Dexamethasone co-treated with Rosiglitazone co-treated with the compound co-treated with INS1 protein] results in increased expression of HK2 mRNA (PMID 16054899)
- Tetrachlorodibenzodioxin inhibits the reaction [[Dexamethasone co-treated with Rosiglitazone co-treated with the compound co-treated with INS1 protein] results in increased expression of HK2 mRNA] (PMID 16054899)
- [Dexamethasone co-treated with Rosiglitazone co-treated with the compound co-treated with INS1 protein] results in decreased expression of HMGCR mRNA (PMID 16054899)
- [Dexamethasone co-treated with Rosiglitazone co-treated with the compound co-treated with INS1 protein] results in decreased expression of HMOX2 mRNA (PMID 16054899)
- [Dexamethasone co-treated with Rosiglitazone co-treated with the compound co-treated with INS1 protein] results in increased expression of HP mRNA (PMID 16054899)
- Tetrachlorodibenzodioxin inhibits the reaction [[Dexamethasone co-treated with Rosiglitazone co-treated with the compound co-treated with INS1 protein] results in increased expression of HP mRNA] (PMID 16054899)
- TNF protein promotes the reaction [[Zinc co-treated with Nickel co-treated with Cobalt co-treated with the compound co-treated with Dexamethasone co-treated with INS1 protein] results in decreased expression of ICAM1 mRNA] (PMID 23503329)
- [Zinc co-treated with Nickel co-treated with Cobalt co-treated with the compound co-treated with Dexamethasone co-treated with INS1 protein] results in decreased expression of ICAM1 mRNA (PMID 23503329)
- [Palmitic Acid co-treated with the compound co-treated with Dexamethasone co-treated with INS1 protein] results in increased expression of ID3 mRNA (PMID 34968464)
- [sodium arsenite co-treated with the compound co-treated with Dexamethasone co-treated with INS1 protein] results in increased expression of ID3 mRNA (PMID 34968464)
- [sodium arsenite co-treated with Palmitic Acid co-treated with the compound co-treated with Dexamethasone co-treated with INS1 protein] results in increased expression of ID3 mRNA (PMID 34968464)
- sodium arsenite promotes the reaction [[Palmitic Acid co-treated with the compound co-treated with Dexamethasone co-treated with INS1 protein] results in increased expression of ID3 mRNA] (PMID 34968464)
- [Dexamethasone co-treated with Rosiglitazone co-treated with the compound co-treated with INS1 protein] results in increased expression of IDH1 mRNA (PMID 16054899)
- [the compound co-treated with Dexamethasone co-treated with INS1 protein] results in increased expression of IDH3A mRNA (PMID 23428407)
- [Dexamethasone co-treated with Rosiglitazone co-treated with the compound co-treated with INS1 protein] results in increased expression of IFI202B mRNA (PMID 16054899)
- [Dexamethasone co-treated with Rosiglitazone co-treated with the compound co-treated with INS1 protein] results in increased expression of IFI204 mRNA (PMID 16054899)
- [the compound co-treated with Dexamethasone co-treated with INS protein] results in increased expression of IFI27L2A mRNA (PMID 24848799)
- [Dexamethasone co-treated with Rosiglitazone co-treated with the compound co-treated with INS1 protein] results in decreased expression of IFI47 mRNA (PMID 16054899)
- Tetrachlorodibenzodioxin inhibits the reaction [[Dexamethasone co-treated with Rosiglitazone co-treated with the compound co-treated with INS1 protein] results in decreased expression of IFI47 mRNA] (PMID 16054899)
- [Dexamethasone co-treated with Rosiglitazone co-treated with the compound co-treated with INS1 protein] results in increased expression of IFIT1 mRNA (PMID 16054899)
- [Dexamethasone co-treated with Rosiglitazone co-treated with the compound co-treated with INS1 protein] results in decreased expression of IFNAR2 mRNA (PMID 16054899)
- Tetrachlorodibenzodioxin inhibits the reaction [[Dexamethasone co-treated with Rosiglitazone co-treated with the compound co-treated with INS1 protein] results in decreased expression of IFNAR2 mRNA] (PMID 16054899)
- [bisphenol A co-treated with INS1 protein co-treated with the compound co-treated with Dexamethasone] affects the expression of IFNG mRNA (PMID 33203037)
- [Dexamethasone co-treated with Rosiglitazone co-treated with the compound co-treated with INS1 protein] results in increased expression of IGF1 mRNA (PMID 16054899)
- [Dexamethasone co-treated with Rosiglitazone co-treated with the compound co-treated with INS1 protein] results in decreased expression of IGF1R mRNA (PMID 16054899)
- [Dexamethasone co-treated with Rosiglitazone co-treated with the compound co-treated with INS1 protein] results in increased expression of IGFBP3 mRNA (PMID 16054899)
- Tetrachlorodibenzodioxin inhibits the reaction [[Dexamethasone co-treated with Rosiglitazone co-treated with the compound co-treated with INS1 protein] results in increased expression of IGFBP3 mRNA] (PMID 16054899)
- [Dexamethasone co-treated with Rosiglitazone co-treated with the compound co-treated with INS1 protein] results in increased expression of IGFBP5 mRNA (PMID 16054899)
- Tetrachlorodibenzodioxin inhibits the reaction [[Dexamethasone co-treated with Rosiglitazone co-treated with the compound co-treated with INS1 protein] results in increased expression of IGFBP5 mRNA] (PMID 16054899)
- [Dexamethasone co-treated with Rosiglitazone co-treated with the compound co-treated with INS1 protein] results in decreased expression of IIGP1 mRNA (PMID 16054899)
- Tetrachlorodibenzodioxin inhibits the reaction [[Dexamethasone co-treated with Rosiglitazone co-treated with the compound co-treated with INS1 protein] results in decreased expression of IIGP1 mRNA] (PMID 16054899)
- [Dexamethasone co-treated with Rosiglitazone co-treated with the compound co-treated with INS1 protein] results in decreased expression of IL10RB mRNA (PMID 16054899)
- [bisphenol A co-treated with INS1 protein co-treated with the compound co-treated with Dexamethasone] affects the expression of IL1B mRNA (PMID 33203037)
- [Dexamethasone co-treated with Rosiglitazone co-treated with the compound co-treated with INS1 protein] results in decreased expression of IL1RL1 mRNA (PMID 16054899)
- [bisphenol A co-treated with INS1 protein co-treated with the compound co-treated with Dexamethasone] affects the expression of IL6 mRNA (PMID 33203037)
- boric acid promotes the reaction [[Dexamethasone co-treated with the compound co-treated with INS protein] results in increased expression of IL6 mRNA] (PMID 28285642)
- [Dexamethasone co-treated with the compound co-treated with INS protein] results in increased expression of IL6 mRNA (PMID 28285642)
- [[INS protein co-treated with the compound co-treated with Dexamethasone] affects the susceptibility to Ethanol] which results in increased secretion of IL6 protein (PMID 32171850)
- sodium pentaborate promotes the reaction [[Dexamethasone co-treated with the compound co-treated with INS protein] results in increased expression of IL6 mRNA] (PMID 28285642)
- [the compound co-treated with bisphenol A co-treated with INS protein] results in increased expression of PLIN1 protein (PMID 26820058)
- [the compound co-treated with bisphenol A co-treated with INS protein] results in increased expression of PPARG protein (PMID 26820058)
- [the compound co-treated with butylbenzyl phthalate co-treated with INS protein] affects the abundance of diphosphoric acid analog (PMID 26820058)
- [the compound co-treated with butylbenzyl phthalate co-treated with INS protein] results in increased abundance of carbamic acid analog (PMID 26820058)
- [the compound co-treated with butylbenzyl phthalate co-treated with INS protein] results in increased abundance of Cholesterol analog (PMID 26820058)
- [the compound co-treated with butylbenzyl phthalate co-treated with INS protein] results in increased abundance of Cystathionine analog (PMID 26820058)
- [the compound co-treated with butylbenzyl phthalate co-treated with INS protein] results in increased abundance of Desmosterol analog (PMID 26820058)
- [the compound co-treated with butylbenzyl phthalate co-treated with INS protein] results in increased abundance of ethylamine analog (PMID 26820058)
- [the compound co-treated with butylbenzyl phthalate co-treated with INS protein] results in increased abundance of Glycine analog (PMID 26820058)
- [the compound co-treated with butylbenzyl phthalate co-treated with INS protein] results in increased abundance of Inositol analog (PMID 26820058)
- [the compound co-treated with butylbenzyl phthalate co-treated with INS protein] results in increased abundance of methylphosphate analog (PMID 26820058)
- [the compound co-treated with butylbenzyl phthalate co-treated with INS protein] results in increased abundance of monoethyl phosphate analog (PMID 26820058)
- [the compound co-treated with butylbenzyl phthalate co-treated with INS protein] results in increased abundance of n-butylamine analog (PMID 26820058)
- [the compound co-treated with butylbenzyl phthalate co-treated with INS protein] results in increased abundance of Palmitic Acid analog (PMID 26820058)
- [the compound co-treated with butylbenzyl phthalate co-treated with INS protein] results in increased abundance of phosphoric acid analog (PMID 26820058)
- [the compound co-treated with butylbenzyl phthalate co-treated with INS protein] results in increased abundance of Pyrrolidonecarboxylic Acid analog (PMID 26820058)
- [the compound co-treated with butylbenzyl phthalate co-treated with INS protein] results in increased abundance of sebacic acid analog (PMID 26820058)
- [the compound co-treated with butylbenzyl phthalate co-treated with INS protein] results in increased abundance of stearic acid analog (PMID 26820058)
- [the compound co-treated with butylbenzyl phthalate co-treated with INS protein] results in increased abundance of undecane analog (PMID 26820058)
- [the compound co-treated with butylbenzyl phthalate co-treated with INS protein] results in increased expression of LPL mRNA (PMID 26820058)
- [the compound co-treated with butylbenzyl phthalate co-treated with INS protein] results in increased expression of PLIN1 protein (PMID 26820058)
- [the compound co-treated with butylbenzyl phthalate co-treated with INS protein] results in increased expression of PPARG mRNA (PMID 26820058)
- [the compound co-treated with butylbenzyl phthalate co-treated with INS protein] results in increased expression of PPARG protein (PMID 26820058)
- [the compound co-treated with Dexamethasone co-treated with INS protein co-treated with Indomethacin] results in increased expression of PPARG mRNA (PMID 30055130)
- [the compound co-treated with Dexamethasone co-treated with INS protein co-treated with Indomethacin] results in increased expression of PPARG protein (PMID 30055130)
- [the compound co-treated with Dexamethasone co-treated with INS protein] results in decreased abundance of Amino Acids analog (PMID 26820058)
- [the compound co-treated with Dexamethasone co-treated with INS protein] results in decreased abundance of glyoxylic acid analog (PMID 26820058)
- [the compound co-treated with Dexamethasone co-treated with INS protein] results in decreased abundance of phosphoric acid analog (PMID 26820058)
- [the compound co-treated with Dexamethasone co-treated with INS protein] results in increased abundance of carbamic acid analog (PMID 26820058)
- [the compound co-treated with Dexamethasone co-treated with INS protein] results in increased abundance of Desmosterol analog (PMID 26820058)
- [the compound co-treated with Dexamethasone co-treated with INS protein] results in increased abundance of Inositol analog (PMID 26820058)
- [the compound co-treated with Dexamethasone co-treated with INS protein] results in increased abundance of isopropyl palmitate analog (PMID 26820058)
- [the compound co-treated with Dexamethasone co-treated with INS protein] results in increased abundance of margaric acid analog (PMID 26820058)
- [the compound co-treated with Dexamethasone co-treated with INS protein] results in increased abundance of n-butylamine analog (PMID 26820058)
- [the compound co-treated with Dexamethasone co-treated with INS protein] results in increased abundance of Palmitic Acid analog (PMID 26820058)
- [the compound co-treated with Dexamethasone co-treated with INS protein] results in increased abundance of palmitoleic acid analog (PMID 26820058)
- [the compound co-treated with Dexamethasone co-treated with INS protein] results in increased abundance of phosphoric acid analog (PMID 26820058)
- [the compound co-treated with Dexamethasone co-treated with INS protein] results in increased abundance of sebacic acid analog (PMID 26820058)
- [the compound co-treated with Dexamethasone co-treated with INS protein] results in increased abundance of stearic acid analog (PMID 26820058)
- [the compound co-treated with Dexamethasone co-treated with INS protein] results in increased expression of JAM2 mRNA (PMID 24848799)
- [the compound co-treated with Dexamethasone co-treated with INS protein] results in increased expression of KCNK3 mRNA (PMID 24848799)
- [the compound co-treated with Dexamethasone co-treated with INS protein] results in increased expression of KRT79 mRNA (PMID 24848799)
- [the compound co-treated with Dexamethasone co-treated with INS protein] results in increased expression of LETMD1 mRNA (PMID 24848799)
- [the compound co-treated with Dexamethasone co-treated with INS protein] results in increased expression of LPCAT3 mRNA (PMID 24848799)
- [the compound co-treated with Dexamethasone co-treated with INS protein] results in increased expression of MCRIP2 mRNA (PMID 24848799)
- [the compound co-treated with Dexamethasone co-treated with INS protein] results in increased expression of MCUR1 mRNA (PMID 24848799)
- [the compound co-treated with Dexamethasone co-treated with INS protein] results in increased expression of MPC2 mRNA (PMID 24848799)
- [the compound co-treated with Dexamethasone co-treated with INS protein] results in increased expression of MRAP mRNA (PMID 24848799)
- [the compound co-treated with Dexamethasone co-treated with INS protein] results in increased expression of NDUFA5 mRNA (PMID 24848799)

Compound: 1-Methyl-3-isobutylxanthine (MeSH D015056)
